Organism: Botrytis cinerea (strain B05.10) (Noble rot fungus) (Botryotinia fuckeliana)

Member: Cytosolic neutral trehalase, gene TRE1, UniProt A0A384JRP0, EC 3.2.1.28
  alpha,alpha-trehalose + H2O = alpha-D-glucose + beta-D-glucose [RHEA:32675] PMID:16946258
  Cofactors: Ca(2+)
  Location: Cytoplasm
  Function: Hydrolyzes intracellular trehalose to glucose (PubMed:16946258). The disaccharide trehalose serves as a storage carbohydrate that is mobilized during conidial germination (PubMed:16946258). Regulates the level of trehalose as a protectant for cell integrity (PubMed:16946258).
  Evidence for the pathway: curator inference (PMID:16946258)

Pathway: Carbohydrate degradation in Botrytis cinerea (strain B05.10) (Noble rot fungus) (Botryotinia fuckeliana).
